Genomic Characterization of the Inherited Bone Marrow Failure Syndromes
PMC3835370

Candidate Homo sapiens genes, from OCR of the figure and alias matching: BRIP1, BRCA1, BRCA2, PALB2, ERCC4, UBE2T, USP1
